Organism: Bacillus subtilis 168
Source: SubtiWiki

Genes in order:
1. yqfC (BSU_25360): unknown
2. yqfD (BSU_25350): unknown

Sigma factor: sigE
Repressed by: spoIIID

Operon: yqfC to yqfD operon
